Organism: Homo sapiens
Source: HPMR, subclass

Members (5):
MLNR, TLR10, TLR2, TLR4, TLR6

Category: TIL (Toll)